Target: AHSG
Organism: Homo sapiens
Identifier: P02765
Protein name: Alpha-2-HS-glycoprotein

Regulation collected from pathway and interaction resources:
- FAM20C (Extracellular serine/threonine protein kinase FAM20C) acts on AHSG [PhosphoSite; PMID 11439093, 31084489, 31097672, 33499061]
- INSR (Insulin receptor) acts on AHSG [HPRD, PhosphoPoint; PMID 7906861]
- AR (Androgen receptor) regulates transcription of AHSG [DoRothEA-reviews, HOCOMOCO, DoRothEA confidence A; PMID 17721441]
- FOXA2 (Hepatocyte nuclear factor 3-beta) induces transcription of AHSG [ENCODE-proximal, ExTRI, SIGNOR; PMID 16595698]
- MYC (Myc proto-oncogene protein) induces transcription of AHSG [DoRothEA-A, HTRI, HTRIdb, RegNetwork, TRED, DoRothEA confidence A; PMID 12695333]
- Phosphorylation at Ser330 by FAM20C [PhosphoSite]
- Binding partners, no direction known: ABL1 [DOMINO, SPIKE; PMID 17474147]; FBXO2 [HINT, HPRD; PMID 12140560, 17116465]

Intercellular roles and location: extracellular, intracellular, secreted